# ARID4A (AT-rich interaction domain 4A)

Organism: Homo sapiens
Source: CollecTRI
Content: signed transcription factor to target gene interactions collected from curated and text-mined resources

Repressed targets (1):
- RB1 (RB transcriptional corepressor 1): ExTRI, GEREDB; PMID 10496363, 21148318

Targets with no sign in the literature, counted as activated by default (5):
- SIN3A (SIN3 transcription regulator family member A): ExTRI; PMID 21148318
- ARID4A (AT-rich interaction domain 4A): ExTRI; PMID 21148318
- RUNX2 (RUNX family transcription factor 2): ExTRI, GEREDB, NTNU curated; PMID 20509905
- BRMS1 (BRMS1 transcriptional repressor and anoikis regulator): ExTRI; PMID 14581478
- DLST (dihydrolipoamide S-succinyltransferase): ExTRI; PMID 21148318
